A compound

## Properties
  Formula: C27H40O3
  Exact mass: 412.2977
  Mol weight: 412.6047

## Classification
  Lipids > ST  Sterol lipids > ST02 Steroids > ST0202 C19 steroids (androgens) and derivatives

This compound is Testosterone cypionate.
KEGG compound C08156

## Comment
  Same as: D00957

## Cross-references
  CAS: 58-20-8
  PubChem: 10356
  ChEBI: 9463
  LIPIDMAPS: LMST02020074
  3DMET: B02147
  NIKKAJI: J22.726I
